Pathway figure: Metabolic pathways contributing to HSC self-renewal and differentiation
Paper: Hematopoietic stem cell fate through metabolic control. Kyoko Ito, et al. Exp Hematol. 2018 Aug;64:1-11. PMC6084457, F1
Candidate Homo sapiens genes, from OCR of the figure and alias matching: LDHA, ACY1, PTPMT1, BCAT1, CPT2, IDH1, IDH2, VIT, MYC

Caption: Hematopoietic stem cells (HSCs) rely on glycolysis (indicated by orange background). HIF-1α both promotes glycolysis and prevents pyruvate oxidation by suppressing the PDH complex. The PI3K-AKT pathway promotes ROS production by repressing FOXO. Fatty acid oxidation (brown background) is required for HSC selfrenewal by controlling cell fate decisions. HSCs are dependent on dietary valine and vitamin A, and Gln is converted to Glu by glutaminase, which is partly under the control of MYC. Important contributions from BCAA metabolisms regulated by BCAT1 to myeloid leukemia have been suggested (green background). The intact mitochondrial function for HSC maintenance may include metabolism-driven epigenetic changes or code. Acetyl-CoA can be a source for histone acetylation, and IDHs are a family of enzymes catalyzing the oxidative decarboxylation of isocitrate into αKG, which is a cofactor for dioxigenase enzymes, TET2 and JHDM. Vitamin C is a co-factor for the enzymatic activity of the TET family of DNA hydroxylases (blue background). Abbreviations: ΗIF-1α, hypoxia-inducible factor 1α; Glut, glucose transporter; Glucose-6P, glucose 6-phosphate; PDH, pyruvate dehydrogenase; 3PG, 3-phosphoglyceric acid; PPP, pentose phosphate pathway; PEP, phosphoenolpyruvic acid; PKM2, pyruvate kinase M2; LDHA, lactate dehydrogenase A; MCT1, monocarboxylate transporter 1; PTPMT1, PTEN-like mitochondrial phosphatase, or PTP localized to the Mitochondrion 1; TCA, tricarboxylic acid cycle; NADH, nicotinamide adenine dinucleotide; FADH, the reduced form of flavin adenine dinucleotide; ANT, adenine nucleotide translocases; Pi, inorganic phosphate; ROS, reactive oxygen species; FOXO, forkhead box Ο; PI3K, phosphoinositide 3-kinase; AKT, protein kinase B, or PKB; NRF, nuclear respiratory factor; Sirt7, sirtuin 7; LKB1, liver kinase B1; AMPK, AMP-activated protein kinase; mTOR, mammalian target of rapamycin; CoA, coenzyme A; CPT, carnitine-O-palmitoyltransferase; IDH, isocitrate dehydrogenases; Gln, glutamine; Glu, glutamate; EAA, essential amino acid (valine, leucine and isoleucine); BCAA, branched chain amino acid; BCAT1, BCAA transaminase 1; BCKA, branched chain keto acid; αKG, α-chetoglutarate; TET, ten-eleven translocation; JHDM, jmjC domain-containing histone demethylase; 5mC, 5-methylcytosine; 5hmC, 5-hydroxymethylcytosine; Vit C, vitamin C or ascorbic acid; hAT, Histone acetyltransferases;
